(R)-3-Hydroxybutanoyl-CoA (cpd02234) in ModelSEED biochemistry

formula C25H38N7O18P3S, charge -4, mass 850.0; SMILES C[C@@H](O)CC(=O)SCCNC(=O)CCNC(=O)[C@H](O)C(C)(C)COP(=O)([O-])OP(=O)([O-])OC[C@H]1O[C@@H](n2cnc3c(N)ncnc32)[C@H](O)[C@@H]1OP(=O)([O-])[O-]; InChIKey QHHKKMYHDBRONY-WZZMXTMRSA-J

Synonyms: (3R)-3-Hydroxybutanoyl-CoA; 3'-phosphonatoadenosine 5'-{3-[(3R)-3-hydroxy-4-({3-[(2-{[(3R)-3-hydroxybutanoyl]sulfanyl}ethyl)amino]-3-oxopropyl}amino)-2,2-dimethyl-4-oxobutyl] diphosphate}

KEGG C03561; ChEBI 57315; BiGG 3hbcoa__R

Formed in:
- (S)-3-Hydroxybutyryl-CoA <=> (R)-3-Hydroxybutanoyl-CoA (rxn02345, EC 5.1.2.3)
- NADH + H+ + Acetoacetyl-CoA <=> NAD + (R)-3-Hydroxybutanoyl-CoA (rxn27735)
Consumed in:
- NADP + (R)-3-Hydroxybutanoyl-CoA <=> NADPH + H+ + Acetoacetyl-CoA (rxn01453, EC 1.1.1.36)
- (R)-3-Hydroxybutanoyl-CoA <=> H2O + Crotonyl-CoA (rxn02168, EC 4.2.1.55)
- (R)-3-Hydroxybutanoyl-CoA <=> Poly-beta-hydroxybutyrate (rxn06629, EC 2.3.1.-)
- 2 (R)-3-Hydroxybutanoyl-CoA + ((R)-3-Hydroxybutanoyl)(n-2) <=> 2 CoA + Poly-beta-hydroxybutyrate (rxn11920, EC 2.3.1.-)
- (R)-3-Hydroxybutanoyl-CoA <=> CoA + Poly-beta-hydroxybutyrate (rxn15455, EC 2.3.1.-)
- (R)-3-Hydroxybutanoyl-CoA + [(3R)-hydroxybutanoate](n) <=> CoA + [(3R)-hydroxybutanoate](n+1) (rxn48984)
- H2O + (R)-3-Hydroxybutanoyl-CoA => CoA + H+ + (R)-3-Hydroxybutanoate (rxn55813)